# SLC41A transporter
Organism: Homo sapiens
Source: UniProt family, family

Members (3):
- SLC41A1, SLC41A2, SLC41A3